MNXR201538: reaction in the MetaNetX namespace

Reaction: S-methylmercury-L-cysteine [side 1] + L-phenylalanine [side 2] = S-methylmercury-L-cysteine [side 2] + L-phenylalanine [side 1]
Mass and charge balanced. Transport between compartments.
Compounds:
- S-methylmercury-L-cysteine (MNXM1560901; chebi:190186), C4H9HgNO2S, charge 0, SMILES C[Hg]SC[C@H]([NH3+])C(=O)[O-]
- L-phenylalanine (MNXM741664; chebi:58095), C9H11NO2, charge 0, SMILES [NH3+][C@@H](CC1=CC=CC=C1)C(=O)[O-]

The same reaction in each source database:
- Rhea 71111: S-methylmercury-L-cysteine(in) + L-phenylalanine(out) = S-methylmercury-L-cysteine(out) + L-phenylalanine(in)
